Regulator: ARNTL
Type: protein
Organism: Homo sapiens
Identifier: O00327
Protein name: Basic helix-loop-helix ARNT-like protein 1

Targets:
- ARNTL down-regulates the activity of MAGEL2 by binding. PMID 22208286
- ARNTL is a component of CLOCK/BMAL1 (complex). PMID 22653727
- ARNTL increases the expression of CRY1 by transcriptional regulation (indirect). PMID 22750052
- ARNTL increases the expression of CRY2 by transcriptional regulation (indirect). PMID 22750052
- ARNTL increases the expression of PER1 by transcriptional regulation (indirect). PMID 22750052
- ARNTL increases the expression of PER2 by transcriptional regulation (indirect). PMID 22750052
- ARNTL increases the expression of PER3 by transcriptional regulation (indirect). PMID 22750052
- ARNTL increases the expression of PPARA by transcriptional regulation. PMID 16556735
- ARNTL represses the expression of VWF by transcriptional regulation. PMID 20658528